Clinical translation of immunomodulatory therapeutics
Clinical translation of immunomodulatory therapeutics. Amanda Nash, et al. Adv Drug Deliv Rev. ;176:113896-113896. PMC8567306, F5

Interaction of interleukin-2 (IL-2) with its receptors to induce downstream signaling. Secreted IL-2 binds to IL-2Rα and subsequently forms the high affinity heterotrimeric receptor complex allowing the activation of downstream signaling. IL-2 receptor binding triggers the phosphorylation of the Janus kinase (JAK) signal transducer and activator of transcription (STAT) pathway. Phosphorylated STAT molecules dimerize and then translocate into the nucleus to regulate the transcription of target genes. Different immune cells express various versions of the IL-2 receptor, each with different dissociation constants affecting the ability of IL-2 to bind and activate the associated cells. Schematic was made using BioRender.com

Automatic matches of the figure's words to Homo sapiens gene names (unchecked): IL2, CD4, JAK1, JAK3
Automatic matches of the figure's words to Mus musculus gene names (unchecked): Il2, Cd4, Jak1, Jak3
